# 1-(3-Pyridinyl)-1,4-butanediol
KEGG compound C19582

## Properties
Formula: C9H13NO2
Exact mass: 167.0946
Mol weight: 167.20

## Reactions
alpha-[3-(Nitrosoamino)propyl]-3-pyridinemethanol + H2O <=> 1-(3-Pyridinyl)-1,4-butanediol + Nitrogen + H2O (R09436)
1-(3-Pyridinyl)-1,4-butanediol <=> gamma-Hydroxy-3-pyridinebutanoate (R09440)

## Pathways
Metabolism of xenobiotics by cytochrome P450 (map00980)
Chemical carcinogenesis - DNA adducts (map05204)

## Cross-references
CAS: 76014-83-0
PubChem: 124490254
ChEBI: 82576
